MNXR193838: reaction in the MetaNetX namespace

Reaction: tyriverdin + a reduced two electron carrier = 6,6'-Dibromoindigotin + 2 methanethiol + Acceptor
Not balanced or not checked.
Compounds:
- tyriverdin (MNXM1132867; metacycM:CPD-24356), C18H14Br2N2O2S2, charge 0, SMILES CSC1(C2(SC)NC3=CC(Br)=CC=C3C2=O)NC2=CC(Br)=CC=C2C1=O
- a reduced two electron carrier (MNXM36; metacycM:Donor-H2), H4*, charge 0, SMILES [H][*]([H])([H])[H]
- 6,6'-Dibromoindigotin (MNXM488555; chebi:80914), C16H8Br2N2O2, charge 0, SMILES O=C1C2=CC=C(Br)C=C2N/C1=C1/NC2=C(C=CC(Br)=C2)C1=O
- methanethiol (MNXM652; chebi:16007), CH4S, charge 0, SMILES [H]SC([H])([H])[H]
- Acceptor (MNXM8975; keggC:C00028)

The same reaction in each source database:
- MetaCyc RXN-22346: tyriverdin + a reduced two electron carrier => 6,6-dibromoindigo + 2 methanethiol + an oxidized electron carrier
